Pathway figure: A Rhodopsin-Guanylyl Cyclase Gene Fusion Functions in Visual Perception in a Fungus.
Paper: A Rhodopsin-Guanylyl Cyclase Gene Fusion Functions in Visual Perception in a Fungus. Gabriela M. Avelar, et al. Curr Biol. 2014 Jun 2;24(11):1234-1240. PMC4046227, Figure 1

Caption: Schematic Models of the Signaling Pathway of Vertebrate Rod Photoreceptor and Blastocladiella Zoospore Phototaxis(A) In the vertebrate visual signaling pathway, photoexcitation of the G protein-coupled rhodopsin receptor leads to activation of rod and cone heterotrimeric G protein transducin complex stimulating hydrolysis of cGMP []. The decrease in cGMP concentration leads to closure of cGMP-gated (CNG) channels, blockage of Na+ influx, and hyperpolarization of photoreceptor plasma membrane, leading to transmission of signal through synapses []. Reduction of CNG channel activity blocks Ca2+ influx, decreasing cytoplasmic calcium concentration in retinal photoreceptor outer segments (ROS) and leading to activation of guanylyl cyclases (ROS-GCs) by the now Ca2+-free GC-activating proteins (GCAPs) through acceleration of ROS-GC dimerization, thus restoring cGMP levels [].(B) In the B. emersonii zoospore phototaxis transduction pathway, photoisomerization of rhodopsin in BeGC1 activates guanylyl cyclase activity, leading to the synthesis of cGMP from GTP. Cyclic GMP opens K+-selective BeCNG1 channels, thereby causing hyperpolarization of the plasma membrane. A putative opening of voltage-activated calcium channels could produce elevation of [Ca2+], which would interact with the flagellum altering the flagellar beat, as in Arbacia sperm [].RhI, type I rhodopsin; RhII, type II rhodopsin; GC, guanylyl cyclase; T, transducin; PDE, phosphodiesterase; EM, eyespot membrane; PM, plasma membrane; DM, disk membrane. See also .
